FAM190B: innate immunity interactions
Curated in InnateDB. Organism: Homo sapiens.

- APP interacts with FAM190B (physical association). protein array, PMID 21832049